microRNA: hsa-miR-6766-3p
Species: Homo sapiens
Database: miRTarBase
Content: experimentally tested microRNA to target interactions; genes are those of the organism named

Repressed targets with strong evidence (1):
- TGFB2 (transforming growth factor beta 2): Luciferase reporter assay, Western blotting, qRT-PCR (site GACAAUC); PMID 34930304

Weak evidence from HITS-CLIP, PMID 23313552 (2):
MBNL1, FLOT2

Weak evidence from HITS-CLIP, PMID 23824327 (5):
CACNG8, CHRM3, LIPC, RAB30, SATB2

Weak evidence from HITS-CLIP, PMID 27418678 (1):
- ZNF268 (zinc finger protein 268)

Weak evidence from PAR-CLIP, HITS-CLIP, PMID 21572407 (1):
OIP5

Weak evidence from PAR-CLIP, PMID 20371350 (2):
- NCMAP (non-compact myelin associated protein)
- QRFPR (pyroglutamylated RFamide peptide receptor)

Weak evidence from PAR-CLIP, PMID 21572407 (7):
- C8orf33 (chromosome 8 open reading frame 33)
- FOXC1 (forkhead box C1)
- PCMT1 (protein-L-isoaspartate (D-aspartate) O-methyltransferase)
- PUM1 (pumilio RNA binding family member 1)
- ROBO1 (roundabout guidance receptor 1)
- TOR1AIP1 (torsin 1A interacting protein 1)
- ZNF460 (zinc finger protein 460)

Weak evidence from PAR-CLIP, PMID 22012620 (2):
- BMS1 (BMS1 ribosome biogenesis factor)
- GPR176 (G protein-coupled receptor 176)

Weak evidence from PAR-CLIP, PMID 22100165 (2):
- SSH2 (slingshot protein phosphatase 2)
- RPP14 (ribonuclease P/MRP subunit p14)

Weak evidence from PAR-CLIP, PMID 23446348 (5):
CEP19, GXYLT1, HMGA2, SHMT1, ZBTB18

Weak evidence from PAR-CLIP, PMID 23592263 (8):
- UBE2V1 (ubiquitin conjugating enzyme E2 V1)
- PEDS1 (plasmanylethanolamine desaturase 1)
- CLIP2 (CAP-Gly domain containing linker protein 2)
- STARD7 (StAR related lipid transfer domain containing 7)
- RASSF8 (Ras association domain family member 8)
- CHD7 (chromodomain helicase DNA binding protein 7)
- PEDS1-UBE2V1 (PEDS1-UBE2V1 readthrough)
- MDM4 (MDM4 regulator of p53)

Weak evidence from PAR-CLIP, PMID 24398324 (2):
- HSPE1-MOB4 (HSPE1-MOB4 readthrough)
- MOB4 (MOB family member 4, phocein)

Weak evidence from PAR-CLIP, PMID 27292025 (1):
RDH10
